PIGB, phosphatidylinositol glycan anchor biosynthesis, class B (Homo sapiens)

Lipid-related gene in the LIPID MAPS Proteome Database (LMP000518). Gene ID 9488. UniProt Q92521.

Synonyms: GPI-MT-III; PIG-B
Alternate names: GPI mannosyltransferase 3; GPI mannosyltransferase III; phosphatidylinositol glycan, class B; dol-P-Man dependent GPI mannosyltransferase; phosphatidylinositol-glycan biosynthesis class B protein
Map Location: 15q21.3
EC Number: 2.4.1.-
Summary: This gene encodes a transmembrane protein that is located in the endoplasmic reticulum and is involved in GPI-anchor biosynthesis. The glycosylphosphatidylinositol (GPI) anchor is a glycolipid found on many blood cells and serves to anchor proteins to the cell surface. This gene is thought to encode a member of a family of dolichol-phosphate-mannose (Dol-P-Man) dependent mannosyltransferases. [provided by RefSeq, Jul 2008]
Function: Mannosyltransferase involved in glycosylphosphatidylinositol-anchor biosynthesis. Transfers the third alpha-1,2-mannose to Man2-GlcN-acyl-PI during GPI precursor assembly.
Pathway: Glycolipid biosynthesis; glycosylphosphatidylinositol- anchor biosynthesis.
Similarity: Belongs to the glycosyltransferase 22 family. PIGB subfamily.
Subcellular Location: Endoplasmic reticulum membrane ; Multi-pass membrane protein .
KEGG pathways: Glycosylphosphatidylinositol(GPI)-anchor biosynthesis; Metabolic pathways
Reactome pathways: Synthesis of glycosylphosphatidylinositol (GPI)
GO function: mannosyltransferase activity (IDA)
GO process: cellular protein metabolic process (TAS); C-terminal protein lipidation (TAS); GPI anchor biosynthetic process (IDA); mannosylation (IDA); post-translational protein modification (TAS); preassembly of GPI anchor in ER membrane (TAS)
GO component: endoplasmic reticulum membrane (IDA); integral component of membrane (NAS)
Domains: GPI mannosyltransferase